Organism: Gallus gallus

Receptors in cell-cell communication lists:
- ADRA2A: listed by ConnectomeDB2025; inferred from the human pair; PMID 28646018
- APLP2: listed by ConnectomeDB2025; inferred from the human pair; PMID 19126676
- CD74: listed by ConnectomeDB2025; inferred from the human pair; PMID 19849849, 39351084
- CMKLR1: listed by ConnectomeDB2025; inferred from the human pair; PMID 11160457, 11316806
- CNTN3: listed by ConnectomeDB2025; PMID 31318883, 34958801
- CNTN4: listed by ConnectomeDB2025; PMID 31318883, 34958801
- CNTN5 (Contactin-5): listed by ConnectomeDB2025; inferred from the human pair; PMID 34958801
- GPC1 (Glypican-1): listed by ConnectomeDB2025; inferred from the human pair; PMID 15084524
- LRP1 (Low-density lipoprotein receptor-related protein 1): listed by ConnectomeDB2025; inferred from the human pair; PMID 12212791, 7543026
- LRP12: listed by ConnectomeDB2025; inferred from the human pair; PMID 22734645
- LRP2: listed by ConnectomeDB2025; inferred from the human pair; PMID 20637285
- LRP4: listed by ConnectomeDB2025; inferred from the human pair; PMID 23986861
- LRP6: listed by ConnectomeDB2025; inferred from the human pair; PMID 30232325
- NEO1: listed by ConnectomeDB2025; inferred from the human pair; PMID 22782894
- NOTCH1: listed by ConnectomeDB2025; inferred from the human pair; PMID 16118793
- NOTCH2: listed by ConnectomeDB2025; inferred from the human pair; PMID 16118793
- RPSA2: listed by ConnectomeDB2025; inferred from the human pair; PMID 24990253
- TRPC6: listed by ConnectomeDB2025; inferred from the human pair; PMID 26581893

Ligand: APP